Curated chemical-gene interactions, Comparative Toxicogenomics Database
Organism: Homo sapiens

Interactions in context:
- [Ciprofloxacin binds to TOP2A protein] inhibits the reaction [the compound binds to TOP2A protein] (PMID 21413765)
- the compound binds to and affects the activity of TOP2A protein (PMID 21413765)
- the compound binds to and affects the activity of TOP2B protein (PMID 21413765)

Effects on cell and tissue processes:
- the compound promotes the reaction [TOP2A protein results in increased DNA catabolic process] (PMID 21413765)
- the compound promotes the reaction [TOP2B protein results in increased DNA catabolic process] (PMID 21413765)
- the compound promotes the reaction [TOP2A protein results in increased nucleic acid phosphodiester bond hydrolysis] (PMID 21413765)
- the compound promotes the reaction [TOP2B protein results in increased nucleic acid phosphodiester bond hydrolysis] (PMID 21413765)

Compound: F14512 (MeSH C534191)
